A KEGG ortholog group

Functional classification:
KEGG Orthology (KO) > Brite Hierarchies > Protein families: signaling and cellular processes > Transporters
Transporters > Solute carrier family (SLC) > SLC55: Mitochondrial cation/proton exchanger

The ortholog described above: LETM1 domain-containing protein LETMD1
KEGG ortholog K28791
Symbol: LETMD1, SLC55A3, HCCR

Genes in model organisms:
Homo sapiens (human): LETMD1
Mus musculus (house mouse): Letmd1
Drosophila melanogaster (fruit fly): CG5989
Caenorhabditis elegans (nematode): F30F8.9
Rattus norvegicus (rat): Letmd1
Danio rerio (zebrafish): letmd1

Cross-references:
TC: 2.A.97.1.7

References:
Ko J et al. Identification and differential expression of novel human cervical cancer oncogene HCCR-2 in human cancers and its involvement in p53 stabilization. Oncogene 22:4679-89 (2003) PMID:12879013
Lim SG et al. LETMD1 Regulates Phagocytosis and Inflammatory Responses to Lipopolysaccharide via Reactive Oxygen Species Generation and NF-kappaB Activation in Macrophages. J Immunol 204:1299-1309 (2020) PMID:31980577
